L-arabinose degradation III

Organisms with evidence: Azospirillum brasilense, Saccharolobus solfataricus, Saccharolobus solfataricus P2, Pseudomonas aeruginosa PAO1
Source: MetaCyc
The source copy stores no step order; order and directions below are inferred from shared metabolites.

Identifier: PWY-5517
Synonyms: Weimberg pathway
Pathway class: L-arabinose Degradation
Part of: superpathway of pentose and pentitol degradation
Expected taxonomic range: Archaea; Bacteria
Key reactions: 2-dehydro-3-deoxy-L-arabinonate dehydratase

Reaction steps:
1. α-L-arabinopyranose + NAD(P)+ => L-arabinono-1,4-lactone + NAD(P)H + H+ (EC 1.1.1.376; RXN-8774)
   enzyme: L-arabinose dehydrogenase [Azospirillum brasilense], encoded by araA
   enzyme: L-arabinose dehydrogenase [Sulfolobus solfataricus], encoded by gdh (O93715)
2. H2O + L-arabinono-1,4-lactone => H+ + L-arabinonate (EC 3.1.1.15; L-ARABINONOLACTONASE-RXN)
   enzyme: L-arabinolactonase, gene not recorded
   enzyme: L-arabinonono-1,4-lactonase [Azospirillum brasilense], encoded by araB
3. L-arabinonate => H2O + 2-dehydro-3-deoxy-L-arabinonate (EC 4.2.1.25; L-ARABINONATE-DEHYDRATASE-RXN)
   enzyme: L-arabonate dehydratase, gene not recorded (protein L-arabonate dehydratase subunit); cofactors: Mg2+
   enzyme: L-arabinonate dehydratase [Sulfolobus solfataricus], encoded by SSO26655 (Q97VG1)
   enzyme: L-arabonate dehydratase [Azospirillum brasilense], encoded by araC
4. 2-dehydro-3-deoxy-L-arabinonate => H2O + 2,5-dioxopentanoate (EC 4.2.1.43; 4.2.1.43-RXN)
   enzyme: 2-keto-3-deoxy-L-lyxonate dehydratase [Pseudomonas aeruginosa], encoded by PA2216
   enzyme: L-2-keto-3-deoxyarabonate dehydratase, gene not recorded (protein L-2-keto-3-deoxyarabonate dehydratase subunit)
   enzyme: 2-dehydro-3-deoxy-L-arabinonate dehydratase [Azospirillum brasilense], encoded by araD
5. 2,5-dioxopentanoate + H2O + NAD(P)+ => 2-oxoglutarate + NAD(P)H + 2 H+ (EC 1.2.1.26; RXN-8775)
   enzyme: 2-ketoglutarate semialdehyde dehydrogenase [Pseudomonas aeruginosa], encoded by PA2217
   enzyme: alpha-ketoglutarate semialdehyde dehydrogenase [Azospirillum brasilense], encoded by araE
6. L-arabinofuranose <=> L-arabinopyranose (RXN-14809; spontaneous)

Genes (9): araA, gdh, araB, SSO26655, araC, PA2216, araD, PA2217, araE
